One subsystem of iCstr1116FB23 (BioModels MODEL2304270004), a genome-scale metabolic model of Corynebacterium striatum: 10 reactions and 7 genes.

reaction | equation | compartment | EC | gene rule | PMID
3-hydroxycinnamate hydroxylase | 3-hydroxycinnamic acid + H+ + Nicotinamide adenine dinucleotide - reduced + O2 -> 2,3-dihydroxicinnamic acid + H2O + Nicotinamide adenine dinucleotide | default | 1.14.13.127 | I6I73_08035 | -
2,3-dihydroxycinnamate 1,2-dioxygenase | 2,3-dihydroxicinnamic acid + O2 -> H+ + 2-hydroxy-6-ketononatrienedioate | default | 1.13.11.16 | - | -
3-hydroxyadipyl-CoA dehydrogenase (NAD+) | (3S)-3-Hydroxyadipyl-CoA + Nicotinamide adenine dinucleotide <-> H+ + Nicotinamide adenine dinucleotide - reduced + 3-Oxoadipyl-CoA | default | 1.1.1.157, 1.1.1.35 | - | -
3-oxoadipyl-CoA thiolase | Coenzyme A + 3-Oxoadipyl-CoA -> Acetyl-CoA + Succinyl-CoA | default | 2.3.1.16, 2.3.1.174 | I6I73_08325 | -
4-hydroxy-2-oxopentanoate aldolase | 4-Hydroxy-2-oxopentanoate -> Acetaldehyde + Pyruvate | default | 4.1.2.n4, 4.1.3.39 | - | -
Phenethylamine oxidase | H2O + O2 + Phenethylamine -> Hydrogen peroxide + Ammonium + Phenylacetaldehyde | default | 1.4.3.21, 1.4.3.22, 1.4.3.4, 1.4.3.6 | I6I73_04345 | -
Aldehyde dehydrogenase (phenylacetaldehyde, NAD) | H2O + Nicotinamide adenine dinucleotide + Phenylacetaldehyde <-> 2 H+ + Nicotinamide adenine dinucleotide - reduced + Phenylacetic acid | default | 1.2.1.39, 1.2.1.5 | I6I73_09120 | -
Phenylacetate-CoA ligase | ATP + Coenzyme A + Phenylacetic acid -> AMP + Phenylacetyl-CoA + Diphosphate | default | 6.2.1.30 | I6I73_08370 | -
Phenylalanine transaminase | 2-Oxoglutarate + L-Phenylalanine <-> L-Glutamate + Phenylpyruvate | default | 2.6.1.1, 2.6.1.5, 2.6.1.57, 2.6.1.9 | I6I73_09020 or I6I73_05035 | -
Phenylpyruvate decarboxylase | H+ + Phenylpyruvate -> CO2 + Phenylacetaldehyde | default | 4.1.1.-, 4.1.1.43 | - | -

Subsystem: Phenylalanine metabolism